Organism: Homo sapiens
Source: CORUM
Cell line: CV-1 cells
Purification: two hybrid; gst pull down
Reference: PMID 9267036

Subunits (2):
- NCOA3 (nuclear receptor coactivator 3): Nuclear receptor coactivator 3
- RARA (retinoic acid receptor alpha): Retinoic acid receptor alpha

Complex: NCOA3-RARA complex
Functions: nucleus
Drugs: Using GST-pulldown experiments and two-hybrid experiments in CV-1 cells, it was shown that (the non-FDA approved drug) Am580 increases the formation of the NCOA3-RARA complex (PMID: 9267036).
